Organism: Homo sapiens
Source: ICELLNET, functional category of intercellular communication
Parent category: receptor

Members (22):
CD40, EDA2R, EDAR, FAS, LTBR, TNFRSF10A, TNFRSF10B, TNFRSF10C, TNFRSF10D, TNFRSF11A, TNFRSF11B, TNFRSF12A, TNFRSF13B, TNFRSF13C, TNFRSF14, TNFRSF17, TNFRSF1A, TNFRSF1B, TNFRSF21, TNFRSF25, TNFRSF6B, TNFRSF8

Category: cytokine tnf